Tozasertib lactate (USAN)
KEGG drug D08344
Also called: MK-0457

Properties
  Formula: C23H28N8OS. (C3H6O3)x

Efficacy
  Antineoplastic, Aurora kinase (serine/threonine kinase) inhibitor

Targets
  AURK
  BCR-ABL [HSA_VAR:25v1]
  FLT3 (CD135)

Pathways of the targets
  MAPK signaling pathway (hsa04010)
  ErbB signaling pathway (hsa04012)
  Ras signaling pathway (hsa04014)
  PI3K-Akt signaling pathway (hsa04151)

Interactions
  Drug interaction

Class
  Antineoplastic
  DG01918  Tyrosine kinase inhibitor

Classification
  Drug groups > Antineoplastic > DG01918  Tyrosine kinase inhibitor > DG01365  Tozasertib
  Target-based classification of drugs > Protein kinases > Serine/threonine kinases > AGC group > AURK
  Target-based classification of drugs > Protein kinases > Receptor tyrosine kinases (RTK) > PDGFR family > FLT3 (CD135)
  Target-based classification of drugs > Protein kinases > Non-receptor tyrosine kinases > ABL family > BCR-ABL [HSA_VAR:25v1]

Comment
  Chemical structure group: DG01365

Cross-references
  CAS: 899827-04-4
  PubChem: 96025031
  LigandBox: D08344
